Candidate Homo sapiens genes, from OCR of the figure and alias matching: SLC1A3, GRM1, NOS1, SGCB, GUCY1A2, GUCY1A1, GUCY1B1, GUCY1B2, PRKG1, TLX2

Caption: Schematic representation of GLAST regulation in relation to nNOS/NO signaling. The left side of the figure depicts a glutamatergic PN synapse in the absence of nNOS‐derived NO signaling, while the right side depicts a physiological glutamatergic synapse with nNOS expression and NO production. (1.a) PF stimulation triggers the production of NO via calcium‐dependent nNOS. (1.b) NO production can also be stimulated by glutamate uptake within BG, again through a calcium‐dependent mechanism. (2) Glutamate released by PFs/CFs are uptake by GLAST and co‐transported with 3 Na+ ions into the BG cytosol. Right side: (3.a) NO produced by both PF terminals and BG will activate PKG through the classical NO‐cGMP‐PKG pathway, causing transport of GLAST to the BG PM. (4.a) Additionally, the increased Na+ influx through GLAST activity, along with the presence of NO, causes a reversal of the NCX, allowing for Na+ to be shuttled outside of the BG and causing an influx of Ca2+ into the BG. (5.a) As a result, appropriate glutamate clearance from the synaptic cleft occurs, contributing to the normal function of PNs in the cerebellum. Left side: (3.b) In the absence of nNOS/NO signaling, there is less activation of PKG and therefore less transport of GLAST to the BG PM. (4.b) Additionally, the lack of NO and lower Na+ from active GLAST transporters results in lower activity of the NCX in reverse mode and less Ca2+ influx into the BG cytosol, which can cause BG process retraction and less BG ensheathment of the synaptic cleft. (5.b) As a result, the decrease in glutamate uptake efficiency will result in an overload of glutamate in the synaptic cleft, leading to PN excitotoxicity
Paper: The expression and function of glutamate aspartate transporters in Bergmann glia are decreased in neuronal nitric oxide synthase‐knockout mice during postnatal development. Vasiliki Tellios, et al. Glia. 2022 May;70(5):858-874. PMC9304205, F11
Pathway figure: Expression and function of glutamate aspartate transporters in Bergmann glia are decreased in neuronal nitric oxide synthase‐knockout mice during postnatal development
